MNXR96860: N-acetylgalactosamine 3-alpha-galactosyltransferase, Golgi apparatus

Reaction: UDP + Core8 = UDP-alpha-D-galactose + N-Acetyl-alpha-D-galactosaminyl-polypeptide
Not balanced or not checked.
Compounds:
- UDP (MNXM1102128; chebi:58223), C9H11N2O12P2, charge -3, SMILES O=C1C=CN([C@@H]2O[C@H](COP(=O)([O-])OP(=O)([O-])[O-])[C@@H](O)[C@H]2O)C(=O)N1
- Core8 (MNXM16842; biggM:core8)
- UDP-alpha-D-galactose (MNXM1104754; chebi:66914), C15H22N2O17P2, charge -2, SMILES O=C1C=CN([C@@H]2O[C@H](COP(=O)([O-])OP(=O)([O-])O[C@H]3O[C@H](CO)[C@H](O)[C@H](O)[C@H]3O)[C@@H](O)[C@H]2O)C(=O)N1
- N-Acetyl-alpha-D-galactosaminyl-polypeptide (MNXM7559; keggC:C04387), C8H14NO6*, charge 0, SMILES [*]O[C@H]1O[C@H](CO)[C@H](O)[C@H](O)[C@H]1NC(C)=O

The same reaction in each source database:
- BiGG CORE8GTg (N-acetylgalactosamine 3-alpha-galactosyltransferase, Golgi apparatus): H+ + Core8 g + UDP C9H11N2O12P2 = UDPgalactose + Tn antigen g
